Homomethionine
KEGG compound C17213
Also called: L-Homomethionine

Properties:
* Formula: C6H13NO2S
* Exact mass: 163.0667
* Mol weight: 163.24

Reactions:
* 2-Oxo-5-methylthiopentanoic acid + L-Amino acid <=> Homomethionine + 2-Oxo acid (R08622, EC 2.6.1.-)
* Homomethionine + 2 [Reduced NADPH---hemoprotein reductase] + 2 Oxygen <=> 4-Methylthiobutanaldoxime + 2 [Oxidized NADPH---hemoprotein reductase] + CO2 + 3 H2O (R08665, EC 1.14.14.42)

Pathways:
* Glucosinolate biosynthesis (map00966)
* Biosynthesis of secondary metabolites (map01110)
* 2-Oxocarboxylic acid metabolism (map01210)

Cross-references:
* PubChem: 96023621
* NIKKAJI: J16.130F
